Pathway figure: The biosynthetic pathway to the first committed DHC (phloretin), flavonoid (naringenin), and stilbenoid (resveratrol) from phenylalanine and malonyl-CoA is shown
Paper: Metabolic engineering of Saccharomyces cerevisiae for de novo production of dihydrochalcones with known antioxidant, antidiabetic, and sweet tasting properties. Michael Eichenberger, et al. Metab Eng. 2017 Jan;39:80-89. PMC5249241, F1

Caption: (A) The biosynthetic pathway to the first committed DHC (phloretin), flavonoid (naringenin), and stilbenoid (resveratrol) from phenylalanine and malonyl-CoA is shown. (B) Depicted are proposed biosynthetic routes to several hydroxylated, glycosylated, and methylated DHC derivatives. CHI, chalcone isomerase; CHS, chalcone synthase; CPR, cytochrome P450 reductase; CYP, cytochrome P450; C4H, cinnamate 4-hydroxylase; DBR, double bond reductase; OMT, O-methyltransferase; PAL, phenylalanine ammonia lyase; STS, stilbene synthase; UGT, UDP-dependent-glycosyltransferase; 4CL, 4-coumarate-CoA ligase.
